Text mining of the figure suggests these Homo sapiens genes: SELENOP, TGFB1, GP1BA, IGF1R, TIMP3, ADAM17, KDR, IHH, GPX4, ANTXR1, BDNF, FLT4, ANGPT2, SP4, PTPRD, FLT1, VEGFB, TUBB3, TBX5, HMOX1, CETP, ADRB2, CFH, SELENOS, SMPD1, TSPAN12, AGTR1, FZD4, NDP, LRP5, DCLK1, EPAS1, HIF1A, RIDA, DPP4, CXCL12, ARHGEF7, NOS3, CLDN12, TLR4, PRP4K, AGT, ACE, IL1B, IL10, TNF, EPO

Caption: STRING PPI analyses. The nodes indicate the proteins and the edges indicate that the proteins are part of the physical complex. The thickness of the line refers to the degree of confidence prediction of the interaction. The color of the node denotes protein clusters: red—vascular endothelial growth factor signaling pathway; yellow—regulation of blood volume by renin-angiotensin; green—Norrin signaling pathway; violet—plasma protein particle; blue—DPP4 and CXCL12; emerald—regulation of gene expression by hypoxia-inducible factor. Red asterisks indicate genes analyzed in this work, gray asterisks indicate genes identified in GWAS analysis. Other proteins refer to gene products studied in candidate gene association analyses
Paper: Association of the ADRB2 rs1042714 variant with retinopathy of prematurity highlights the importance of the renin-angiotensin-aldosterone system. Anna Chmielarz-Czarnocińska, et al. Sci Rep. 2025;15(NA). PMC11965322, F1
Pathway figure: STRING PPI analyses
